Curated model of A. baumannii ATCC 19606 (BioModels MODEL2406250008): c18:1)
Organism: Acinetobacter baumannii ATCC 19606 = CIP 70.34 = JCM 6841
2 reactions and 32 genes.

reaction | equation | compartment | EC | gene rule | PMID
synthesis of octadecenoyl-[acyl-carrier protein] | Acetyl-[acyl-carrier protein] + 8 Malonyl-[acyl-carrier protein] + 15 NADPH -> 15 NADP+ + Oleoyl-[acyl-carrier protein] + 8 CO2 + 8 Acyl-carrier protein | cytoplasm | 1.1.1.100, 1.3.1.9, 2.3.1.41, 2.3.1.180, 4.2.1.- | PROKKA_03462 and PROKKA_00604 and (PROKKA_03267 or PROKKA_02588 or PROKKA_02772 or PROKKA_00377) and PROKKA_00091 and PROKKA_02657 | -
oxidation of octadecenoic acid | (9Z)-Octadecenoic acid + 9 CoA + 8 FAD + 8 NAD+ + ATP -> 9 Acetyl-CoA + 8 FADH2 + 8 NADH + AMP + Diphosphate | cytoplasm | 6.2.1.3, 1.3.99.-, 1.3.99.3, 1.3.99.13, 4.2.1.17, 1.1.1.35, 2.3.1.16, 2.3.1.9, 1.3.99.7 | PROKKA_00477 and (PROKKA_03590 or PROKKA_02492 or PROKKA_00821) and PROKKA_02218 and (PROKKA_03336 or PROKKA_00914) and (PROKKA_02348 or PROKKA_01590 or PROKKA_03335) and (PROKKA_00996 or PROKKA_00568 or PROKKA_03338 or PROKKA_03672 or PROKKA_03728 or PROKKA_03089 or PROKKA_01638 or PROKKA_02023 or PROKKA_03742 or PROKKA_03721 or PROKKA_03671 or PROKKA_00204 or PROKKA_00821 or PROKKA_00997) and PROKKA_00822 | -